MNXR156824: Exchange of HisAsp

Reaction: Histidyl-Aspartate (MNXM744736) [side 1] = Histidyl-Aspartate (MNXM744736) [side 2]
Mass and charge balanced. Transport between compartments.
Compounds:
- Histidyl-Aspartate (MNXM744736; biggM:hisasp), C10H13N4O5, charge -1, SMILES N[C@H](CC1=CNC=N1)C(=O)N[C@@H](CC(=O)[O-])C(=O)O

The same reaction in each source database:
- BiGG EX_hisasp_e (Exchange of HisAsp): Histidyl-Aspartate [model boundary] = Histidyl-Aspartate [extracellular]
